Organism: Homo sapiens

Receptors in cell-cell communication lists:
1. FFAR1 (Free fatty acid receptor 1): listed by MetaLinksDB; metabolite binding; score 900
2. NR1I3 (Nuclear receptor subfamily 1 group I member 3): listed by MetaLinksDB; metabolite binding; score 800
3. RXRA (Retinoic acid receptor RXR-alpha): listed by MetaLinksDB; metabolite binding; score 800

Ligand: Pentadecanoic acid